N-hydroxy-2-acetamidofluorene reductase
Rhea reaction RHEA:13113

Enzyme classification: EC 1.7.1.12, N-hydroxy-2-acetamidofluorene reductase
Equation: 2-acetamidofluorene + NADP(+) + H2O = N-hydroxy-2-acetamidofluorene + NADPH + H(+)
Left side:
- 2-acetamidofluorene: CHEBI:17356; formula C15H13NO, charge 0; SMILES CC(=O)Nc1ccc2c(c1)Cc1ccccc1-2
- NADP(+) [NADP(3−)]: CHEBI:58349; formula C21H25N7O17P3, charge -3; SMILES NC(=O)c1ccc[n+]([C@@H]2O[C@H](COP(=O)([O-])OP(=O)([O-])OC[C@H]3O[C@@H](n4cnc5c(N)ncnc54)[C@H](OP(=O)([O-])[O-])[C@@H]3O)[C@@H](O)[C@H]2O)c1
- H2O [water]: CHEBI:15377; formula H2O, charge 0; SMILES O
Right side:
- N-hydroxy-2-acetamidofluorene: CHEBI:17931; formula C15H13NO2, charge 0; SMILES CC(=O)N(O)c1ccc2c(c1)Cc1ccccc1-2
- NADPH [NADPH(4−)]: CHEBI:57783; formula C21H26N7O17P3, charge -4; SMILES NC(=O)C1=CN([C@@H]2O[C@H](COP(=O)([O-])OP(=O)([O-])OC[C@H]3O[C@@H](n4cnc5c(N)ncnc54)[C@H](OP(=O)([O-])[O-])[C@@H]3O)[C@@H](O)[C@H]2O)C=CC1
- H(+) [hydron]: CHEBI:15378; formula H, charge 1; SMILES [H+]
Reaction SMILES (left to right): CC(=O)NC1=CC=C2C(=C1)CC1=CC=CC=C12.NC(=O)C1=CC=C[N+]([C@@H]2O[C@H](COP(=O)([O-])OP(=O)([O-])OC[C@H]3O[C@@H](N4C=NC5=C4N=CN=C5N)[C@H](OP(=O)([O-])[O-])[C@@H]3O)[C@@H](O)[C@H]2O)=C1.[H]O[H]>>CC(=O)N(O)C1=C/C2=C(\C=C/1)C1=C(C=CC=C1)C2.NC(=O)C1=CN([C@@H]2O[C@H](COP(=O)([O-])OP(=O)([O-])OC[C@H]3O[C@@H](N4C=NC5=C4N=CN=C5N)[C@H](OP(=O)([O-])[O-])[C@@H]3O)[C@@H](O)[C@H]2O)C=CC1.[H+]
Status: approved, chemically balanced.
Gene Ontology function: GO:0047137 N-hydroxy-2-acetamidofluorene reductase [NAD(P)H] activity
Cross-references: MetaCyc 1.7.1.12-RXN; KEGG R04047

Literature: PMID:4074379, PMID:5780838
